Assembly of the PGN:PGRP-LC/LE receptor 'signalling complex'

Organism: Drosophila melanogaster
Source: Reactome R-DME-214397

Parent pathway: Formation of the PGN:PGRP-LC/LE receptor 'signalling complex'

Spatzle (SPZ) dimer binding leads to Toll (TL) receptor homodimerisation and activation.
References, PMID: 15199954

Steps (the source gives no order):

1. Assembly of the PGN:PGRP-LC oligomer receptor 'signalling complex'
Upon ligand binding and receptor multimerisation at the plasma membrane, a 'signalling complex' is assembled. The adaptor protein, IMD, binds to the cytoplasmic part of the receptors, while another adaptor protein, DFADD (BG4), binds to IMD through their respective death domains. The caspase-8 orthologue, DREDD, binds to BG4 through interaction between their respective death-inducing (DID) domains.
IMD [cytosol] + BG4 (Fadd) [cytosol] + DREDD [cytosol] + PGN:PGRP-LC oligomer [plasma membrane] -> PGN:PGRP-LC oligomer:IMD:BG4:DREDD [plasma membrane]
Where:
  PGN:PGRP-LC oligomer = any of Poly PGN:PGRP-LCx oligomer, Mono PGN:PGRP-LCx:PGRP-LCa
  Poly PGN:PGRP-LCx oligomer = complex of PGRP-LCx oligomer, Poly PGN
  Poly PGN = complex of tat-BP, (GlcNAc+MurNac)n
  Mono PGN:PGRP-LCx:PGRP-LCa = complex of PGRP-LCx:PGRP-LCa, tat-BP
  PGRP-LCx:PGRP-LCa = complex of PGRP-LCa, PGRP-LCx
  PGN:PGRP-LC oligomer:IMD:BG4:DREDD = complex of IMD, BG4 (Fadd), DREDD, PGN:PGRP-LC oligomer
References, PMID: 16767093, 15657141, 12433364, 10934188
Follows, from another pathway: Polymeric PGN bound PGRP-LCx multimerises at the plasma membrane (in Peptidoglycan bound PGRP-LC/LE oligomerises); Monomeric PGN bound PGRP-LCx heterodimerises with PGRP-LCa at the plasma membrane (in Peptidoglycan bound PGRP-LC/LE oligomerises)
Leads on, in another pathway, to: REL binds to DREDD in the PGN:PGRP-LC oligomer receptor 'signalling complex' (in REL binds to DREDD in the PGN:PGRP-LC/LE receptor 'signalling complex')

2. Assembly of the monomeric PGN:PGRP-LE oligomer receptor 'signalling complex'
Upon monomeric peptidoglycan (PGN) binding and receptor multimerisation in the cytosol, a 'signalling complex' is assembled. The adaptor protein, IMD, binds to the PGRP-LE receptors, while another adaptor protein, DFADD (BG4), binds to IMD through their respective death domains. The caspase-8 orthologue, DREDD, binds to BG4 through interaction between their respective death-inducing (DID) domains.
IMD + BG4 (Fadd) + DREDD + Mono PGN:PGRP-LE oligomer -> Mono PGN:PGRP-LE oligomer:IMD:BG4:DREDD
Takes place in: cytosol
Where:
  Mono PGN:PGRP-LE oligomer:IMD:BG4:DREDD = complex of IMD, BG4 (Fadd), DREDD, Mono PGN:PGRP-LE oligomer
References, PMID: 16767093, 12433364, 10934188, 16428381
Follows, from another pathway: Monomeric PGN bound PGRP-LE oligomerises in the cytosol (in Peptidoglycan bound PGRP-LC/LE oligomerises)
Leads on, in another pathway, to: REL binds to monomeric PGN:PGRP-LE oligomer receptor 'signalling complex' (in REL binds to DREDD in the PGN:PGRP-LC/LE receptor 'signalling complex')

Members (4): Dredd, Fadd, PGRP-LC, imd